Organism: Desulfovibrionales
Source: RegPrecise 3
Regulator type: Transcription factor
Genomes: Desulfovibrio desulfuricans G20 (4 genes); Desulfovibrio vulgaris Hildenborough (4 genes); Desulfovibrio vulgaris str. Miyazaki F (4 genes); Desulfovibrio desulfuricans subsp. desulfuricans str. ATCC 27774 (4 genes); Desulfomicrobium baculatum DSM 4028 (1 genes); Desulfovibrio salexigens DSM 2638 (5 genes)
Most common sites: AATCAGACCAAACAAGTCTGGAT, ATCCAGACTGTATTAATCTAGAT, ATCTAGATAAATTAAATCCGCTT, ATTCAGACCAACTCAATCTGATA, ATACAGATTAATTAAGATTGAAA, ATTCATACGAAATTAATCTGATT

Regulated gene orthologs, most conserved first:
- DVU1967 (Transcriptional regulator, Rrf2 family): 4 of 6 genomes (Dde_0224, DVU1967, DvMF_0623, Ddes_0843)
- Dbac_3187 (Transcriptional regulator, Rrf2 family): 2 of 6 genomes (Dbac_3187, Desal_0351)

Regulog: DVU1964/DVU1967 - Desulfovibrionales
Regulator family: Rrf2
